Organism: Homo sapiens
Source: CollecTRI2
Regulator class: candidate transcription cofactor
Content: signed links from curated resources and from text mining of abstracts (ExTRI2); counts in brackets are statements of an increase or a decrease

Activated targets (40):
- JAK3 (Janus kinase 3): ExTRI2; PMID 17601372
- CEACAM3 (CEA cell adhesion molecule 3): ExTRI2 (4 up, 1 down); PMID 7850776, 8215392, 3042807, 1851320
- CD86 (CD86 molecule): ExTRI2; PMID 30940876
- GATA3 (GATA binding protein 3): ExTRI2; PMID 34569938
- NPPA (natriuretic peptide A): ExTRI2; PMID 19564249
- AKT1 (AKT serine/threonine kinase 1): ExTRI2; PMID 34064422
- LPL (lipoprotein lipase): ExTRI2; PMID 8978495
- CCL2 (C-C motif chemokine ligand 2): ExTRI2 (2 up, 0 down); PMID 23555755
- PRNP (prion protein (Kanno blood group)): ExTRI2; PMID 17351887
- GNA11 (G protein subunit alpha 11): ExTRI2; PMID 14742685
- EZR (ezrin): ExTRI2; PMID 25618778
- HOMER1 (homer scaffold protein 1): ExTRI2; PMID 22012123
- GRIN1 (glutamate ionotropic receptor NMDA type subunit 1): ExTRI2; PMID 19236734
- CCND3 (cyclin D3): ExTRI2 (16 up, 0 down); PMID 10913438, 18694821, 19385066, 17122077, 22459146, 27563828, 25160985, 23656785 and 2 more
- CEACAM6 (CEA cell adhesion molecule 6): ExTRI2; PMID 8395690
- NCAM1 (neural cell adhesion molecule 1): ExTRI2; PMID 5888302, 30664618
- PTGS2 (prostaglandin-endoperoxide synthase 2): ExTRI2 (3 up, 0 down); PMID 15456896, 19342451, 23680674
- MIR26B (microRNA 26b): ExTRI2; PMID 22219180
- GNAQ (G protein subunit alpha q): ExTRI2; PMID 14742685, 10751428
- CD24 (CD24 molecule): ExTRI2 (4 up, 0 down); PMID 15849202
- FOS (Fos proto-oncogene, AP-1 transcription factor subunit): ExTRI2 (3 up, 0 down); PMID 7981246, 12548703
- MMP9 (matrix metallopeptidase 9): ExTRI2; PMID 26497035
- TFPI (tissue factor pathway inhibitor): ExTRI2; PMID 12482841
- VCAM1 (vascular cell adhesion molecule 1): ExTRI2; PMID 19281832
- TRPC3 (transient receptor potential cation channel subfamily C member 3): ExTRI2 (2 up, 0 down); PMID 37778993
- KCNH2 (potassium voltage-gated channel subfamily H member 2): ExTRI2 (2 up, 0 down); PMID 23793622
- NOS2 (nitric oxide synthase 2): ExTRI2 (2 up, 0 down); PMID 9834107
- CDK4 (cyclin dependent kinase 4): ExTRI2; PMID 10913438, 19385066
- PRRT2 (proline rich transmembrane protein 2): ExTRI2; PMID 11546556
- TRPC1 (transient receptor potential cation channel subfamily C member 1): ExTRI2 (5 up, 0 down); PMID 26467792, 19770190, 27753095
- MYOG (myogenin): ExTRI2; PMID 22459146
- PDP1 (pyruvate dehydrogenase phosphatase catalytic subunit 1): ExTRI2; PMID 3277539
- ADCYAP1 (adenylate cyclase activating polypeptide 1): ExTRI2; PMID 16339032
- MGAT5 (alpha-1,6-mannosylglycoprotein 6-beta-N-acetylglucosaminyltransferase): ExTRI2; PMID 11261840
- MUC16 (mucin 16, cell surface associated): ExTRI2; PMID 1962150
- FOSB (FosB proto-oncogene, AP-1 transcription factor subunit): ExTRI2; PMID 36605587
- PPARG (peroxisome proliferator activated receptor gamma): ExTRI2; PMID 21974932
- IL6 (interleukin 6): ExTRI2 (2 up, 0 down); PMID 18621420, 18062909
- ACHE (acetylcholinesterase (Yt blood group)): ExTRI2 (2 up, 0 down); PMID 1849455, 4045459
- FCGR3B (Fc gamma receptor IIIb): ExTRI2; PMID 15916759

Repressed targets (24):
- ALPP (alkaline phosphatase, placental): ExTRI2; PMID 25296497
- APP (amyloid beta precursor protein): ExTRI2; PMID 26316988, 10480887
- ART3 (ADP-ribosyltransferase 3 (inactive)): ExTRI2; PMID 8615841
- CD44 (CD44 molecule (IN blood group)): ExTRI2; PMID 1654337
- CD55 (CD55 molecule (Cromer blood group)): ExTRI2 (1 up, 2 down); PMID 7543216, 1688581, 28928834, 12659837, 1702821, 1688588, 2422313, 2450138
- CD58 (CD58 molecule): ExTRI2; PMID 1703925
- CD59 (CD59 molecule (CD59 blood group)): ExTRI2 (0 up, 3 down); PMID 7543216, 1688497, 1374058, 28928834, 1371955, 12408806, 8569195
- CDH2 (cadherin 2): ExTRI2; PMID 35303162
- CDK16 (cyclin dependent kinase 16): ExTRI2; PMID 29401590
- GAPDH (glyceraldehyde-3-phosphate dehydrogenase): ExTRI2 (1 up, 1 down); PMID 22889834
- HBB (hemoglobin subunit beta): ExTRI2; PMID 9823310
- HBG1 (hemoglobin subunit gamma 1): ExTRI2 (1 up, 2 down); PMID 25160985, 24962066
- HSPG2 (heparan sulfate proteoglycan 2): ExTRI2 (1 up, 1 down); PMID 26467792, 15664177
- KIR2DL4 (killer cell immunoglobulin like receptor, two Ig domains and long cytoplasmic tail 4): ExTRI2 (0 up, 2 down); PMID 8890327
- MELTF (melanotransferrin): ExTRI2; PMID 10813095, 18636443, 8314900
- MIR210 (microRNA 210): ExTRI2 (1 up, 2 down); PMID 24962066
- NFE2 (nuclear factor, erythroid 2): ExTRI2 (0 up, 2 down); PMID 12031797
- PLAUR (plasminogen activator, urokinase receptor): ExTRI2; PMID 11422178
- PRKCA (protein kinase C alpha): ExTRI2; PMID 23656785
- SELL (selectin L): ExTRI2; PMID 1701670
- SERPING1 (serpin family G member 1): ExTRI2; PMID 10755521
- SNAI2 (snail family transcriptional repressor 2): ExTRI2; PMID 35303162
- SRSF3 (serine and arginine rich splicing factor 3): ExTRI2 (0 up, 2 down); PMID 17022104
- TP53 (tumor protein p53): ExTRI2; PMID 16840176

Targets with no sign in the literature, given a positive sign by the database's default rules (13):
- FOLR1 (folate receptor alpha): ExTRI2; PMID 2557328
- GPC1 (glypican 1): ExTRI2; PMID 5888302, 30664618
- CTNNB1 (catenin beta 1): ExTRI2; PMID 27776973
- RGS4 (regulator of G protein signaling 4): ExTRI2; PMID 18493969
- AGTR1 (angiotensin II receptor type 1): ExTRI2; PMID 8194473, 7768552
- MYLK (myosin light chain kinase): ExTRI2; PMID 36613886
- IPMK (inositol polyphosphate multikinase): ExTRI2; PMID 27776973
- SELE (selectin E): ExTRI2; PMID 14511654
- TJP1 (tight junction protein 1): ExTRI2; PMID 35608718
- FCGR3A (Fc gamma receptor IIIa): ExTRI2; PMID 1702101, 1693531
- PCK1 (phosphoenolpyruvate carboxykinase 1): ExTRI2; PMID 11171220
- PLCB4 (phospholipase C beta 4): ExTRI2; PMID 21494683
- CNTF (ciliary neurotrophic factor): ExTRI2; PMID 8746804

Regulator: PLCB1 (phospholipase C beta 1)
